# all-trans-pentaprenyl diphosphate:sn-3-O-(pentaprenyl)glycerol 1-phosphate pentaprenyltransferase
KEGG reaction R13007

Equation:
all-trans-Pentaprenyl diphosphate + sn-3-O-(Farnesylgeranyl)glycerol 1-phosphate <=> 2,3-Bis-O-(geranylfarnesyl)-sn-glycerol 1-phosphate + Diphosphate

Compounds:
  Diphosphate (C00013, H4P2O7)
  all-trans-Pentaprenyl diphosphate (C04217, C25H44O7P2)
  sn-3-O-(Farnesylgeranyl)glycerol 1-phosphate (C22513)
  2,3-Bis-O-(geranylfarnesyl)-sn-glycerol 1-phosphate (C22514)

Enzymes:
  geranylfarnesylglycerol-phosphate geranylfarnesyltransferase (EC 2.5.1.156)

Cross-references:
  RHEA: 73838
